cytosyl-beta-D-glucuronate (cpd35775) in ModelSEED biochemistry

formula C10H12N3O7, charge -1, mass 286.221; SMILES Nc1ccn([C@@H]2O[C@H](C(=O)[O-])[C@@H](O)[C@H](O)[C@H]2O)c(=O)n1; InChIKey CHKIQPXDGYGCHW-YOWKYNACSA-M

Synonyms: pentopyranic acid

MetaCyc CPD-17160

Formed in:
- UDPglucuronate + Cytosine <=> UDP + H+ + cytosyl-beta-D-glucuronate (rxn41538)
Consumed in:
- 2 S-Adenosyl-L-methionine + 3 H+ + 2 Reduced-flavodoxins + cytosyl-beta-D-glucuronate <=> CO2 + 2 L-Methionine + 2 5'-Deoxyadenosine + 2 Oxidized-flavodoxins + cytosyl-alpha-L-arabinopyranose (rxn42837)
- Acceptor + cytosyl-beta-D-glucuronate <=> Donor-H2 + cytosyl-4'-dehydro-beta-D-glucuronate (rxn48417)